Target: ANKRD34A
Organism: Homo sapiens
Identifier: Q69YU3
Protein name: Ankyrin repeat domain-containing protein 34A

Regulation collected from pathway and interaction resources:
1. AR (Androgen receptor) regulates transcription of ANKRD34A [HTRIdb; PMID 20610535]
2. FOXP3 (Forkhead box protein P3) regulates transcription of ANKRD34A [HTRIdb; PMID 20554955]

Intercellular roles and location: intracellular